Organism: Homo sapiens
Modification: phosphorylation

Substrates and sites (the sources may list a subunit or partner of the modifying enzyme):
BLM: Ser338 [PhosphoSite, Sparser; PMID 33777104]
CDC25A: Ser79 [PhosphoSite, REACH, Sparser, dbPTM, phosphoELM; PMID 20348946, 19734889]; Ser82 [PhosphoSite, REACH, SIGNOR, Sparser, dbPTM, phosphoELM; PMID 19734889, 20348946, 22099186, 22263797, 22655267, 20090422]; Ser88 [PhosphoSite, REACH, SIGNOR, Sparser, dbPTM, phosphoELM; PMID 19734889, 20348946, 20090422]

Enzyme: NEK11
Protein name: Serine/threonine-protein kinase Nek11